MNXR188123: UDP-GlcNAc:dolichyl-pyrophosphoryl-GlcNAc GlcNAc transferase

Reaction: UDP + PP-Dol(-a1)GlcNAc(4-b1)GlcNAc = UDP-N-acetyl-alpha-D-glucosamine + PP-Dol(-a1)GlcNAc
Not balanced or not checked.
Compounds:
- UDP (MNXM1102128; chebi:58223), C9H11N2O12P2, charge -3, SMILES O=C1C=CN([C@@H]2O[C@H](COP(=O)([O-])OP(=O)([O-])[O-])[C@@H](O)[C@H]2O)C(=O)N1
- PP-Dol(-a1)GlcNAc(4-b1)GlcNAc (MNXM148444; biggM:doldpglcnacglcnac)
- UDP-N-acetyl-alpha-D-glucosamine (MNXM1104529; chebi:57705), C17H25N3O17P2, charge -2, SMILES CC(=O)N[C@H]1[C@@H](OP(=O)([O-])OP(=O)([O-])OC[C@H]2O[C@@H](N3C=CC(=O)NC3=O)[C@H](O)[C@@H]2O)O[C@H](CO)[C@@H](O)[C@@H]1O
- PP-Dol(-a1)GlcNAc (MNXM148443; biggM:doldpglcnac)

The same reaction in each source database:
- BiGG GLCNACT (UDP-GlcNAc:dolichyl-pyrophosphoryl-GlcNAc GlcNAc transferase): H+ + UDP C9H11N2O12P2 + PP-Dol(-a1)GlcNAc(4-b1)GlcNAc = UDP-N-acetyl-D-glucosamine + PP-Dol(-a1)GlcNAc
- ModelSEED rxn35300 (UDP-GlcNAc:dolichyl-pyrophosphoryl-GlcNAc GlcNAc transferase; R_GLCNACT): UDP-N-acetylglucosamine + PP-Dol(-a1)GlcNAc = UDP + H+ + PP-Dol(-a1)GlcNAc(4-b1)GlcNAc
